Biosynthesis of bicornutin A1, bicornutin A2 in Xenorhabdus budapestensis

Organism: Xenorhabdus budapestensis (NCBI taxon 290110)
Biosynthetic class: NRPS, Type I
Locus: JX424818.1. Evidence linking the locus to the compound: Heterologous expression
Annotation: completeness complete, quality questionable.

Compounds
- bicornutin A1: C34H71N19O5, 825.5886 Da; SMILES N[C@@H](CCCNC(N)=N)C(N[C@H](CC(C)C)C(N[C@@H](CCCNC(N)=N)C(N[C@@H](CCCNC(N)=N)C(N[C@H](CCCNC(N)=N)C(NCCCCN)=O)=O)=O)=O)=O; bioactivity: antibacterial
- bicornutin A2: C38H70N18O5, 858.5777 Da; SMILES N[C@@H](CCCNC(N)=N)C(N[C@H](CC(C)C)C(N[C@@H](CCCNC(N)=N)C(N[C@@H](CCCNC(N)=N)C(N[C@H](CCCNC(N)=N)C(NCCC1=CC=CC=C1)=O)=O)=O)=O)=O; bioactivity: antibacterial

Assembly line
Module 1 on nrpS (NRPS type1): condensation - adenylation selecting arginine [Structure-based inference; Sequence-based prediction] - epimerase
Module 2 on nrpS (NRPS type1): condensation - adenylation selecting leucine [Structure-based inference; Feeding study; Sequence-based prediction]
Module 3 on nrpS (NRPS type1): condensation - adenylation selecting arginine [Structure-based inference; Sequence-based prediction] - epimerase
Module 4 on nrpS (NRPS type1): condensation - adenylation selecting arginine [Structure-based inference; Sequence-based prediction] - epimerase
Module 5 on nrpS (NRPS type1): condensation - adenylation selecting arginine [Structure-based inference; Sequence-based prediction]

Genes, in cluster order
- nrpS (AFP87549.1): NrpS. predicted role: biosynthetic; domain order AMP-binding - PCP - Condensation_Dual - AMP-binding - PCP - Condensation_LCL - AMP-binding - PCP - Condensation_Dual - AMP-binding - PCP - Condensation_Dual - AMP-binding - PCP - Condensation_LCL

References: PMID 22873683